Receptors and signaling pathways that activate the NFKB cascade
Deciphering the Role of Innate Immune NF-ĸB Pathway in Pancreatic Cancer. Namrata Khurana, et al. Cancers (Basel). 2020 Sep;12(9):2675. PMC7564842, Figure 1

Overview of receptors and signaling pathways that activate the NF-κB cascade. After recognition of their cognate ligands, IL1-R and TLR and recruit their adaptor protein, MyD88. MyD88 then associates with IRAK4 recruiting TNFR- receptor-associated factor (TRAF)6, transforming growth factor-β (TGF-β)-activated kinase 1 (TAK1), IKK complex, and activating NF-κB, JNK and p38 MAPKs, and type-1 interferon pathways. In addition, engagement of the TNFRs recruits TNFR receptor-associated factor (TRAF)2, activating TAK1.

Automatic matches of the figure's words to Homo sapiens gene names (unchecked): TRAF2, MYD88, IRAK4, TRAF6
